A KEGG ortholog group

[Pathways]
Focal adhesion (map04510)
Leukocyte transendothelial migration (map04670)

[Functional classification]
KEGG Orthology (KO) > Brite Hierarchies > Protein families: genetic information processing > Membrane trafficking
Membrane trafficking > Others > Rho GTPase associated proteins > Rho GTPase-activating proteins

This ortholog is Rho GTPase-activating protein 5.
KEGG ortholog K13709
Symbol: ARHGAP5

[Genes in model organisms]
Homo sapiens (human): ARHGAP5
Mus musculus (house mouse): Arhgap5
Rattus norvegicus (rat): Arhgap5
Danio rerio (zebrafish): arhgap5

[Cross-references]
GO: 0005096

[References]
Burbelo PD et al. p190-B, a new member of the Rho GAP family, and Rho are induced to cluster after integrin cross-linking. J Biol Chem 270:30919-26 (1995) PMID:8537347
